Mst1
Organism: Mus musculus
Protein name: Hepatocyte growth factor-like protein

Receptors in cell-cell communication lists:
- Mst1r (Macrophage-stimulating protein receptor): listed by Baccin 2020, Cain 2020, CellTalkDB, ConnectomeDB2025, Ding 2016, LIANA mouse consensus, NicheNet v1, Skelly 2018; inferred from the human pair; secreted ligand; curators' verdict: not expressed; PMID 11593422, 8062829, 9045873
- Met (Hepatocyte growth factor receptor): listed by Yuzwa 2016